Data on one enzyme class from the literature (BRENDA)
Reaction: formaldehyde + 2 ferricytochrome b559/569 + H2O = formate + 2 ferrocytochrome b559/569 + 2 H+

Zahn, J.A.; Bergmann, D.J.; Boyd, J.M.; Kunz, R.C.; DiSpirito, A.A. Membrane-associated quinoprotein formaldehyde dehydrogenase from Methylococcus capsulatus bath (2001), J. Bacteriol., 183, 6832-6840.
Organisms: Methylococcus capsulatus, Methylococcus capsulatus Bath
Natural substrates and products: formaldehyde + ferricytochrome b559/569 complex -> formate + ferrocytochrome b559/569 complex (the enzyme is involved in the pathways of methane oxidation. Cytochrome b559/569 complex is the physiological electron acceptor. The enzyme is the major formaldehyde-oxidizing enzyme in cells cultured in high (above 1 mol of Cu per mg of cell protein) copper medium) [Methylococcus capsulatus, Methylococcus capsulatus Bath]
Substrates and products: formaldehyde + dichloroindophenol -> formate + reduced dichloroindophenol (formaldehyde is the only substrate that supports enzyme-mediated reduction of dichloroindophenol) [Methylococcus capsulatus, Methylococcus capsulatus Bath]; formaldehyde + ferricytochrome b559/569 + H2O <=> formate + ferrocytochrome b559/569 + 2 H+ [Methylococcus capsulatus, Methylococcus capsulatus Bath]; formaldehyde + ferricytochrome b559/569 complex -> formate + ferrocytochrome b559/569 complex [Methylococcus capsulatus, Methylococcus capsulatus Bath]; no activity with: methanol, acetaldehyde, glyoxal, or butyraldehyde [Methylococcus capsulatus, Methylococcus capsulatus Bath]
Cofactors: pyrroloquinoline quinone (pyrroloquinoline quinone-to-subunit stochiometry of approximately 1:1, 3.6 mol of pyrroloquinoline quinone per mol of enzyme) [Methylococcus capsulatus]
Inhibitors (-): Cu2+ (partial inhibition) [Methylococcus capsulatus]; Fe2+ (partial inhibition) [Methylococcus capsulatus]; the enzyme is insensitive to EDTA, N-ethylmaleimide, cyanide and azide [Methylococcus capsulatus]; phenylhydrazine [Methylococcus capsulatus]; Zn2+ (partial inhibition) [Methylococcus capsulatus]
KM: 0.143 mM for formaldehyde (20°C, pH 7.4) [Methylococcus capsulatus]
kcat: 266 s-1 for ferricytochrome b559/569 (20°C, pH 7.4) [Methylococcus capsulatus]; 290 s-1 for dichloroindophenol (20°C, pH 7.4) [Methylococcus capsulatus]
Specific activity: 146 µmol/min/mg [Methylococcus capsulatus]
Localisation: membrane (associated) [Methylococcus capsulatus]
Source tissue: culture condition:high copper medium-grown cell [Methylococcus capsulatus]
Subunits: homotetramer (4 * 49500, SDS-PAGE) [Methylococcus capsulatus]
Molecular weight: 49500 Da (4 * 49500, SDS-PAGE) [Methylococcus capsulatus]; 210000 Da (gel filtration) [Methylococcus capsulatus]
pH optimum: 7.4 [Methylococcus capsulatus]

Enzyme: EC 1.2.2.B1: quinoprotein formaldehyde dehydrogenase (cytochrome b559/569).
Class: Oxidoreductases > Acting on the aldehyde or oxo group of donors > With a cytochrome as acceptor
Synonyms: DL-FalDH, formaldehyde-cytochrome b559/569 oxidoreductase
Zahn 2001, Names used: DL-FalDH [Methylococcus capsulatus]; formaldehyde-cytochrome b559/569 oxidoreductase [Methylococcus capsulatus]